# ITCH
Organism: Homo sapiens

Complexes listed under this subunit:
- NUMB-ITCH: NUMB, ITCH [SPIKE]
- ARHGEF7 x4, ITCH x2 [PDB; PDB:5sxp]
- AIP4-DTX3L complex: DTX3L, ITCH [CORUM; PMID 24790097]
- ITCH x2, TXNIP x2 [PDB; PDB:5dzd, PDB:4rof, PDB:5dws, PDB:5cq2]
- ITCH-USP9X complex: USP9X, ITCH [CORUM, Compleat; PMID 17038327]